Automatic matches of the figure's words to Homo sapiens gene names (unchecked): EGFR, GRB2, PDK1, PTEN, MTOR

Caption: The molecular structure and signaling pathway of HER3. the structure of HER3 comprises three parts: the extracellular domain (ECD) (composed of subdomains I-IV), the hydrophobic transmembrane region (TM), and the intracellular domain (ICD). The ICD includes the juxtamembrane domain, the tyrosine kinase domain (TKD), and the C-terminal tail. In the absence of ligands, the subdomains II and IV of HER3 bind to each other to maintain the inactive state of HER3. When ligands such as NRGs bind to HER3‘s I and III subdomains, the connection between the II and IV subdomains is disrupted, which leads to the exposure of the dimerization arm of the II subdomain, causing the molecular conformation shifting to an activated state. The exposed dimerization arm can interact with other receptor tyrosine kinases to form a heterodimer, where HER2 comes as the most common heterodimerization partner for HER3, given that HER2 has no known ligand and remains a conformation capable of dimerization. Upon forming a heterodimer with HER3, HER2 (or other dimerization partners) phosphorylates tyrosine residues in the C-terminal tail of HER3, as well as undergoes autophosphorylation in the kinase domain. The receptor dimer then recruits cytoplasmic regulatory proteins and signaling molecules, thereby activating downstream signaling cascades that are crucial for cancer cell survival and proliferation, including the PI3K-AKT, RAS-RAF-MEK-MAPK, and JAK-STAT pathways. Notably, the C-terminal signaling tail of HER3 contains six tyrosine phosphorylation sites, which allows the direct binding to the p85 regulatory subunit of PI3K. This makes HER3 the only member of the HER family which is capable of directly activating the PI3K-AKT pathway
Paper: HER3 beyond the canonical paradigm: a versatile signaling hub in oncogenesis and therapeutic resistance. Ying Li, et al. J Transl Med. 2026;24(NA). PMC13097974, F1
Pathway figure: Molecular structure and signaling pathway of HER3
